Relations of Homo sapiens HACL1 in Recon X, through Pathway Commons
Pathway Commons derived these pairs by rule from the database's reactions. Any PMIDs belong to those reactions, and may not test the pair.

HACL1 catalyses a step that follows the step catalysed by ALDH3A2 [PMID 8144536, 10468558, 11356164, 11591435]; PHYH [PMID 8144536, 8954107, 9166898, 9326940, 10468558, 10767344 and 6 more].
HACL1 catalyses a step that precedes the step catalysed by SLC27A2 [PMID 8144536, 10198260, 11356164, 11591435].
HACL1 controls consumption of 2-hydroxyphytanoyl-CoA(4-) [PMID 8144536, 11356164, 11591435]; formyl-CoA(4-) [PMID 10468558]; pristanal [PMID 10468558].
HACL1 controls production of formyl-CoA(4-) [PMID 8144536, 10468558, 11356164, 11591435, 15644336, 21683154 and 2 more]; pristanal [PMID 9166898, 10468558]; pristanic acid [PMID 8144536, 11356164, 11591435].
HACL1 is in a complex with ALDH3A2.